Vta1 (MGI:MGI:1913451)
GO-CAM causal activity model. Organism: Mus musculus.

Annotated activities:
- Vta1 has protein binding; input Vps4b [PMID 15173323]
Other statements:
- Vta1 (located in cytoplasm) [PMID 15173323]